# Neurons of the cerebral cortex
Organism: Homo sapiens
Source: UniProt tissue, tissue

Members (3):
1. SLC22A2, SNTG1, SNTG2